Pathway: protein lipoylation via endogenous pathway
Organism: Photorhabdus laumondii subsp. laumondii (strain DSM 15139 / CIP 105565 / TT01) (Photorhabdus luminescens subsp. laumondii)

Class: Protein modification

Sub-pathway: protein N(6)-(lipoyl)lysine from octanoyl-[acyl-carrier-protein]
Step 1 of 2: Octanoyltransferase, gene lipB (plu1292), UniProt Q7N766, EC 2.3.1.181
  octanoyl-[ACP] + L-lysyl-[protein] = N(6)-octanoyl-L-lysyl-[protein] + holo-[ACP] + H(+) [RHEA:17665]
  Location: Cytoplasm
  Evidence for the pathway: by sequence model
Step 2 of 2: Lipoyl synthase, gene lipA (plu1291), UniProt Q7N767, EC 2.8.1.8
  [[Fe-S] cluster scaffold protein carrying a second [4Fe-4S](2+) cluster] + N(6)-octanoyl-L-lysyl-[protein] + 2 oxidized [2Fe-2S]-[ferredoxin] + 2 S-adenosyl-L-methionine + 4 H(+) = [[Fe-S] cluster scaffold protein] + N(6)-[(R)-dihydrolipoyl]-L-lysyl-[protein] + 4 Fe(3+) + 2 hydrogen sulfide + 2 5'-deoxyadenosine + 2 L-methionine + 2 reduced [2Fe-2S]-[ferredoxin] [RHEA:16585]
  Cofactors: [4Fe-4S] cluster
  Location: Cytoplasm
  Function: Catalyzes the radical-mediated insertion of two sulfur atoms into the C-6 and C-8 positions of the octanoyl moiety bound to the lipoyl domains of lipoate-dependent enzymes, thereby converting the octanoylated domains into lipoylated derivatives.
  Evidence for the pathway: by sequence model
